Organism: Enterococcus faecalis (strain ATCC 700802 / V583)

Member: Coproporphyrin III ferrochelatase, gene cpfC (EF_1989), UniProt Q833G5, EC 4.99.1.9
  coproporphyrin III + Fe(2+) => Fe-coproporphyrin III + 2 H(+) [RHEA:49572]
  Location: Cytoplasm
  Evidence for the pathway: by sequence model

Pathway: protoheme biosynthesis (porphyrin-containing compound metabolism) in Enterococcus faecalis (strain ATCC 700802 / V583).
